SNORD103B (Homo sapiens): relations recorded in Comparative Toxicogenomics Database

SNORD103B is affected by bisphenol A [PMID 30903817].